Type: chemical
Organism: Homo sapiens

Targets:
1. [this chemical] down-regulates PI3K (complex) by chemical inhibition. PMID 21803746
2. [this chemical] down-regulates PIK3CA by chemical inhibition. PMID 21803746
3. [this chemical] down-regulates PIK3CB by chemical inhibition. PMID 21803746
4. [this chemical] down-regulates PIK3CD by chemical inhibition. PMID 21803746
5. [this chemical] down-regulates PIK3CG by chemical inhibition. PMID 21803746

Regulator: dactolisib
Identifier: CHEBI:71952